Protein SLG1 (SLG1, YOR008C, UniProt P54867); also called Cell wall integrity and stress response component 1, Synthetic lethal with GAP protein 1

Organism: Saccharomyces cerevisiae S288C
General function: Rho protein signal transduction
Specific function: Plays a role during G1 to regulate entering or exiting the cell cycle. Involved in stress responses. Has a role in cell wall integrity signaling. Activates ROM1 or ROM2 catalyzed guanine nucleotide exchange toward RHO1. Important regulator of the actin cytoskeleton rearrangements in conditions of cell wall expansion and membrane stretching. Specifically required for the actin reorganization induced by hypo-osmotic shock. Multicopy suppressor of 1,3-beta-glucan synthase (GS). Activates GS upstream of RHO1. Acts positively on the PKC1-MAPK pathway. Activates transiently SLT2 during alkaline stress, which leads to an increase in the expression of several specific genes.

Pathways
Stress-activated signalling pathways: cell wall stress test 1 (PW007861)

Gene Ontology
Function: actin cytoskeleton organization; positive regulation of endocytosis; plasma membrane; cell cycle; establishment of cell polarity; fungal-type cell wall organization; pexophagy; intracellular; response to osmotic stress; transmembrane signaling receptor activity; response to heat; Rho protein signal transduction; integral component of membrane; cellular bud neck